Organism: Rattus norvegicus
Assembly: Homodimer

Components:
Npr1 (Atrial natriuretic peptide receptor 1, UniProt P18910), 2 copies

Ligands: Chloride ion (CHEBI:15422); ATP (CHEBI:15422); ANP (P01161-PRO_0000391785)
EC: 4.6.1.2
Rhea reactions: RHEA:13665
Evidence: physical interaction evidence used in manual assertion (ECO:0000353); wwpdb:1DP4
References: PMID 14600147, PMID 15117952, PMID 10894551, PMID 1679239

Complex: ANPR-A receptor complex
Complex Portal accession: CPX-33
Also called: NPR1 receptor complex

Dimeric receptor complex expressed in the atrium. Binding of the ligand AMP in response to atrial distension (high blood volume) plays a major role in the regulation of blood pressure and salt-fluid volume homeostasis. Binding of ANP to ANPR-A dimer activates the receptor and stimulates its guanylate cyclase activity, thereby elevating intracellular cGMP levels. cGMP, in return mediates the hormonal actions through cGMP-regulated ion channels, protein kinases and phosphodiesterases. The end result is a reduction in blood volume and, therefore, a reduction in cardiac output and systemic blood pressure.

Properties: The ANPR-A dimer complex is composed of two ANPR-A molecules. The ANPR-A monomer has a membrane-distal and a membrane-proximal domain, each consisting of a central beta-sheet surrounded by alpha helices. The ANPR-A monomers form a head-to-head dimer through their membrane distal domains. The membrane-distal domains also bind chloride ions, necessary for ANP binding. ANP binding induces structural changes to the ANPR-A dimer. These involve a shift of the relative positions of the two ANPR-A monomers. This brings two active sites of the GCase domains to optimal proximity and orientation, thereby giving rise to the GCase catalytic activity.

Gene Ontology: regulation of blood pressure (GO:0008217); ANPR-A receptor complex (GO:1990620); peptide binding (GO:0042277); natriuretic peptide receptor activity (GO:0016941); guanylate cyclase activity (GO:0004383); receptor guanylyl cyclase signaling pathway (GO:0007168)